MNXR154703: 4-Hydroxy-benzyl alcohol exchange

Reaction: arbutin 6-phosphate (MNXM2806) [side 1] = arbutin 6-phosphate (MNXM2806) [side 2]
Mass and charge balanced. Transport between compartments.
Compounds:
- arbutin 6-phosphate (MNXM2806; chebi:60929), C12H15O10P, charge -2, SMILES O=P([O-])([O-])OC[C@H]1O[C@@H](OC2=CC=C(O)C=C2)[C@H](O)[C@@H](O)[C@@H]1O

The same reaction in each source database:
- BiGG ARBT6Pt: Arbutin 6-phosphate [cytosol] = Arbutin 6-phosphate [extracellular]
- BiGG EX_arbt6p_e (4-Hydroxy-benzyl alcohol exchange): Arbutin 6-phosphate [model boundary] = Arbutin 6-phosphate [extracellular]
